Relations of Homo sapiens COX7C in Comparative Toxicogenomics Database, through Pathway Commons
This database curates links between chemicals and genes. Its gene-to-gene pairs are inferred by rule, often only because both genes are linked to the same chemical, so the cited papers may not show a direct effect.

COX7C has its state changed by AQP7 [PMID 11972053, 32406909]; AQP9 [PMID 11972053, 19341753, 32406909]; AS3MT [PMID 28537708, 32406909]; CTSL [PMID 23968587, 32406909]; GSTO1 [PMID 16930657, 32406909]; PNP [PMID 12928150, 19248796, 32406909]; SLCO1B1 [PMID 16479312, 32406909].
COX7C is affected by 17beta-estradiol [PMID 23019147, 35192832]; 5-fluorouracil [PMID 34151400]; Bisphenol B [PMID 34186270]; CD437 [PMID 12958071]; CGP 52608 [PMID 28238834]; Resveratrol [PMID 23557933]; Selenium [PMID 19244175]; arsenite(3-) [PMID 32406909]; benzo[a]pyrene [PMID 27901495]; bisphenol A [PMID 21786754, 29027980, 29275510, 30903817, 35598803]; bisphenol F [PMID 34186270]; carbamazepine [PMID 25979313]; chloropicrin [PMID 26352163]; dicrotophos [PMID 28302478]; doxorubicin [PMID 29385562, 29803840]; hydralazine [PMID 17183730]; isobutanol [PMID 29432896]; lipopolysaccharide [PMID 31059760]; ochratoxin A [PMID 26861962]; paracetamol [PMID 29067470, 31059760]; perfluorooctanoic acid [PMID 26879310]; pinosylvin [PMID 23333577]; tris(2-butoxyethyl) phosphate [PMID 29024780]; tunicamycin [PMID 22378314]; valproic acid [PMID 17183730].
COX7C is affected by zidovudine [PMID 7807166].
COX7C is in a complex with G3BP1; RORA.